Organism: Mammalia
Source: CORUM 5.0

Subunits:
LGR5
Rspo2
Znrf3

Complex: LGR5–Rspo2–Znrf3 complex